citramalate
Mus musculus, Comparative Toxicogenomics Database, MeSH C011729

Effects on cell and tissue processes:
- [Diquat affects carboxylic acid metabolic process] which results in increased abundance of citramalate, in Kidney (PMID 36851058)
